pyridoxal 5'-phosphate salvage

Organism: Homo sapiens
Source: HumanCyc (gene list; steps from MetaCyc)

Identifier: PLPSAL-PWY-1

Genes (2): PDXK, PNPO
